Target: CCNQ
Organism: Homo sapiens
Identifier: Q8N1B3
Protein name: Cyclin-Q

Regulation collected from pathway and interaction resources:
1. Signalling regulators without a cited paper, each activates CCNQ: STK17A [Wang]
2. Binding partners, no direction known: CDK10 [IntAct, Lit-BM-17; PMID 24218572]

Intercellular roles and location: intracellular